BI3 (SGD:S000007272)
Organism: Saccharomyces cerevisiae S288C
Type: Gene Ontology causal activity model

Annotated activities:
- BI3 has RNA binding [PMID 11773622]
- BI3 acts in mitochondrial mRNA processing [PMID 2538624]
- BI3 acts in Group I intron splicing [PMID 11773622]
Other statements:
- BI3 (located in mitochondrion) [PMID 2538624]